Pathway: L-asparagine biosynthesis
Organism: Mycobacterium bovis (strain ATCC BAA-935 / AF2122/97)

Class: Amino-acid biosynthesis

Sub-pathway: L-asparagine from L-aspartate (L-Gln route)
Step 1 of 1: Putative asparagine synthetase [glutamine-hydrolyzing], gene asnB (BQ2027_MB2224), UniProt P64248, EC 6.3.5.4
  L-aspartate + L-glutamine + ATP + H2O = L-asparagine + L-glutamate + AMP + diphosphate + H(+) [RHEA:12228]
